RASGEF1B (RasGEF domain family, member 1B)
Signalling relations curated in SPIKE. Organism: Homo sapiens.

Member of: RASGEFs (family)